An enzyme

Reaction:
(5S,6S)-6-amino-5-hydroxycyclohexa-1,3-diene-1-carboxyate = (1R,6S)-6-amino-5-oxocyclohex-2-ene-1-carboxylate

Reactions in KEGG:
(5S,6S)-6-Amino-5-hydroxycyclohexa-1,3-diene-1-carboxylate <=> (1R,6S)-6-Amino-5-oxocyclohex-2-ene-1-carboxylate (R09707)

Substrates:
(5S,6S)-6-amino-5-hydroxycyclohexa-1,3-diene-1-carboxyate

Products:
(1R,6S)-6-amino-5-oxocyclohex-2-ene-1-carboxylate

Pathways:
Phenazine biosynthesis (map00405)
Metabolic pathways (map01100)
Biosynthesis of secondary metabolites (map01110)

The enzyme described above: trans-2,3-dihydro-3-hydroxyanthranilate isomerase
EC 5.3.3.17
Class: Isomerases > Intramolecular oxidoreductases > Transposing C=C bonds
Systematic name: (5S,6S)-6-amino-5-hydroxycyclohexa-1,3-diene-1-carboxyate isomerase
Also called: phzF (gene name); (5S,6S)-6-amino-5-hydroxycyclohexane-1,3-diene-1-carboxyate isomerase (incorrect)

Comment:
The enzyme is involved in phenazine biosynthesis. The product probably spontaneously dimerises to 1,4,5a,6,9,10a-hexahydrophenazine-1,6-dicarboxylate

Orthologs:
trans-2,3-dihydro-3-hydroxyanthranilate isomerase (phzF, K06998)

History:
EC 5.3.3.17 created 2011

References:
Parsons JF et al. Structure and function of the phenazine biosynthesis protein PhzF from Pseudomonas fluorescens 2-79. Biochemistry 43:12427-35 (2004) PMID:15449932
Blankenfeldt W et al. Structure and function of the phenazine biosynthetic protein PhzF from Pseudomonas fluorescens. Proc Natl Acad Sci U S A 101:16431-6 (2004) PMID:15545603
Parsons JF et al. Structure of the phenazine biosynthesis enzyme PhzG. Acta Crystallogr D Biol Crystallogr 60:2110-3 (2004) PMID:15502343
Mavrodi DV et al. The purification, crystallization and preliminary structural characterization of  PhzF, a key enzyme in the phenazine-biosynthesis pathway from Pseudomonas fluorescens 2-79. Acta Crystallogr D Biol Crystallogr 60:184-6 (2004) PMID:14684924
Ahuja EG et al. PhzA/B catalyzes the formation of the tricycle in phenazine biosynthesis. J Am Chem Soc 130:17053-61 (2008) PMID:19053436
